CsoR regulon
Brachybacterium faecium DSM 4810, RegPrecise 3

Biological process: Copper resistance
Effector: Copper ion, (Cu+)
Regulator family: CsoR
Regulator locus tag: Bfae_19810
Regulog: CsoR - Micrococcineae
Regulator type: Transcription factor
Regulation mode: repressor
Size: 5 genes in 2 operons
Method: comparative genomics reconstruction; positions are relative to the first gene's start codon

Regulated operons:
- copP-Bfae_19790-copA-csoR. Sites: ATACCCCTCGGGGGTAT at -72 (score 6.4); ATACCCCTCGAGGGTAT at -40 (score 6). Genes: copP (Bfae_19780): Heavy metal transport/detoxification protein; Bfae_19790: Hypothetical protein; copA (Bfae_19800): Copper-translocating P-type ATPase (EC 3.6.3.4); csoR (Bfae_19810): Copper resistance transcriptional regulator CsoR, CsoR family.
- copB. Site: ATACCCCCTAGGGGTAT at -61 (score 6.5). Genes: copB (Bfae_31400): Copper-translocating P-type ATPase (EC 3.6.3.4).
